Curated chemical-gene interactions, Comparative Toxicogenomics Database
Organism: Homo sapiens

Interactions in context:
- the compound binds to and results in increased metabolism of APP protein (PMID 10940226)
- the compound inhibits the reaction [Pyruvaldehyde promotes the reaction [CP protein binds to CP protein]] (PMID 16756764)
- the compound inhibits the reaction [[CYP2D6 protein co-treated with Copper] results in increased activity of Eugenol] (PMID 15576237)
- the compound inhibits the reaction [[2-phenylphenol metabolite co-treated with NAD co-treated with Copper] results in increased mutagenesis of HRAS gene] (PMID 10334203)
- the compound inhibits the reaction [[phenylhydroquinone co-treated with Copper] results in increased mutagenesis of HRAS gene] (PMID 10334203)
- the compound inhibits the reaction [[2-phenylphenol metabolite co-treated with NAD co-treated with Copper] results in increased mutagenesis of TP53 gene] (PMID 10334203)
- the compound inhibits the reaction [[phenylhydroquinone co-treated with Copper] results in increased mutagenesis of TP53 gene] (PMID 10334203)

Effects on cell and tissue processes:
- the compound inhibits the reaction [[Copper co-treated with IAPP protein] results in increased positive regulation of cell death], in Insulin-Secreting Cells, Cell Line, Tumor (PMID 23793354)

Compound: bathocuproine (MeSH C002478)
